Subunit: ATP5F1C
Organism: Homo sapiens

Complexes listed under this subunit:
1. mitochondrial proton-transporting ATP synthase complex, catalytic core F(1): ATP5F1A, ATP5F1D, ATP5F1C, ATP5F1E [Compleat; PMID 12539966, 8227057]